MNXR192044: UDP-3-O-acetylglucosamine deacetylase

Reaction: UDP-3-O-(3-hydroxytetradecanoyl)-N-acetylglucosamine + H2O = UDP-3-O-[(3R)-3-hydroxytetradecanoyl]-alpha-D-glucosamine + acetate
Mass and charge balanced.
Compounds:
- UDP-3-O-(3-hydroxytetradecanoyl)-N-acetylglucosamine (MNXM1107760; biggM:u3aga), C31H51N3O19P2, charge -2, SMILES CCCCCCCCCCCC(O)CC(=O)OC1C(O)C(CO)OC(OP(=O)([O-])OP(=O)([O-])OCC2OC(N3C=CC(=O)NC3=O)C(O)C2O)C1NC(C)=O
- H2O (WATER; mnx:WATER), H2O, charge 0, SMILES [H]O[H]
- UDP-3-O-[(3R)-3-hydroxytetradecanoyl]-alpha-D-glucosamine (MNXM1364403; chebi:71573), C29H50N3O18P2, charge -1, SMILES CCCCCCCCCCC[C@@H](O)CC(=O)O[C@@H]1[C@@H]([NH3+])[C@@H](OP(=O)([O-])OP(=O)([O-])OC[C@H]2O[C@@H](N3C=CC(=O)NC3=O)[C@H](O)[C@@H]2O)O[C@H](CO)[C@H]1O
- acetate (MNXM26; chebi:30089), C2H3O2, charge -1, SMILES CC(=O)[O-]
EC numbers: 3.5.1.108 (UDP-3-O-acyl-N-acetylglucosamine deacetylase)

The same reaction in each source database:
- BiGG UHGADA (UDP-3-O-acetylglucosamine deacetylase): Acetate + UDP-3-O-(3-hydroxytetradecanoyl)-D-glucosamine = H2O H2O + UDP-3-O-(3-hydroxytetradecanoyl)-N-acetylglucosamine
- VMH UHGADA: Water + UDP-3-O-(3-hydroxytetradecanoyl)-N-acetylglucosamine => Acetate + UDP-3-O-(3-hydroxytetradecanoyl)-D-glucosamine
